Curated chemical-gene interactions, Comparative Toxicogenomics Database
Organism: Mus musculus

Effects on cell and tissue processes:
- the compound results in decreased adult locomotory behavior (PMID 30439379)

Compound: methyl 2-(1-(4-fluorobenzyl)-1H-indazole-3-carboxamido)-3-methylbutanoate (MeSH C000613980)
